Equation: xylitol + NAD(+) = D-xylose + NADH + H(+)
Left side:
- xylitol: CHEBI:17151; formula C5H12O5, charge 0; SMILES OC[C@@H](O)[C@H](O)[C@@H](O)CO
- NAD(+) [NAD(1−)]: CHEBI:57540; formula C21H26N7O14P2, charge -1; SMILES NC(=O)c1ccc[n+]([C@@H]2O[C@H](COP(=O)([O-])OP(=O)([O-])OC[C@H]3O[C@@H](n4cnc5c(N)ncnc54)[C@H](O)[C@@H]3O)[C@@H](O)[C@H]2O)c1
Right side:
- D-xylose [D-xylopyranose]: CHEBI:53455; formula C5H10O5, charge 0; SMILES OC1OC[C@@H](O)[C@H](O)[C@H]1O
- NADH [NADH(2−)]: CHEBI:57945; formula C21H27N7O14P2, charge -2; SMILES NC(=O)C1=CN([C@@H]2O[C@H](COP(=O)([O-])OP(=O)([O-])OC[C@H]3O[C@@H](n4cnc5c(N)ncnc54)[C@H](O)[C@@H]3O)[C@@H](O)[C@H]2O)C=CC1
- H(+) [hydron]: CHEBI:15378; formula H, charge 1; SMILES [H+]
Reaction SMILES (left to right): OC[C@@H](O)[C@H](O)[C@@H](O)CO.NC(=O)C1=CC=C[N+]([C@@H]2O[C@H](COP(=O)([O-])OP(=O)([O-])OC[C@H]3O[C@@H](N4C=NC5=C4N=CN=C5N)[C@H](O)[C@@H]3O)[C@@H](O)[C@H]2O)=C1>>OC1OC[C@@H](O)[C@H](O)[C@H]1O.NC(=O)C1=CN([C@@H]2O[C@H](COP(=O)([O-])OP(=O)([O-])OC[C@H]3O[C@@H](N4C=NC5=C4N=CN=C5N)[C@H](O)[C@@H]3O)[C@@H](O)[C@H]2O)C=CC1.[H+]
Status: approved, chemically balanced.

Enzymes curated in Swiss-Prot (24 proteins, 23 organisms):
- Candida boidinii (Yeast): XYL1 (Q8X195; physiological direction right-to-left; experimental; PMID:12721450, PMID:19693930)
- Candida tenuis (Yeast) (Yamadazyma tenuis): XYL1 (O74237; physiological direction right-to-left; experimental; PMID:15109252, PMID:15320875, PMID:16336198)
- Candida tropicalis (Yeast): xyrA (O13283; physiological direction right-to-left; by similarity); xyrB (P87039; physiological direction right-to-left; experimental)
- Lodderomyces parapsilosis (Yeast) (Candida parapsilosis): XYL1 (Q6Y0Z3; physiological direction right-to-left; experimental; PMID:14532079)
- Meyerozyma guilliermondii (strain ATCC 6260 / CBS 566 / DSM 6381 / JCM 1539 / NBRC 10279 / NRRL Y-324) (Yeast) (Candida guilliermondii): XYL1 (O94735; physiological direction right-to-left; experimental; PMID:9615481)
- Saccharomyces cerevisiae (strain ATCC 204508 / S288c) (Baker's yeast): GRE3 (P38715; physiological direction right-to-left; experimental; PMID:11481678)
- Scheffersomyces shehatae (Yeast) (Candida shehatae): XYL1 (Q9P430; physiological direction right-to-left; experimental; PMID:11234962)
- Scheffersomyces stipitis (strain ATCC 58785 / CBS 6054 / NBRC 10063 / NRRL Y-11545) (Yeast) (Pichia stipitis): XYL1 (P31867; physiological direction right-to-left; experimental; PMID:3921014)
- Trichoderma reesei (Filamentous fungus) (Hypocrea jecorina): xyl1 (Q876L8; physiological direction right-to-left; experimental; PMID:17924946)
- Arthroderma otae (strain ATCC MYA-4605 / CBS 113480) (Microsporum canis): xyrA (C5FFQ7; physiological direction right-to-left; by similarity)
- Aspergillus clavatus (strain ATCC 1007 / CBS 513.65 / DSM 816 / NCTC 3887 / NRRL 1 / QM 1276 / 107): xyrA (A1CRI1; physiological direction right-to-left; by similarity)
- Aspergillus fischeri (strain ATCC 1020 / DSM 3700 / CBS 544.65 / FGSC A1164 / JCM 1740 / NRRL 181 / WB 181) (Neosartorya fischeri): xyrA (A1D4E3; physiological direction right-to-left; by similarity)
- Aspergillus flavus (strain ATCC 200026 / FGSC A1120 / IAM 13836 / NRRL 3357 / JCM 12722 / SRRC 167): xyrA (B8N195; physiological direction right-to-left; by similarity)
- Aspergillus fumigatus (strain ATCC MYA-4609 / CBS 101355 / FGSC A1100 / Af293) (Neosartorya fumigata): xyrA (Q4WJT9; physiological direction right-to-left; by similarity)
- Aspergillus fumigatus (strain CBS 144.89 / FGSC A1163 / CEA10) (Neosartorya fumigata): xyrA (B0XNR0; physiological direction right-to-left; by similarity)
- Aspergillus nidulans (strain FGSC A4 / ATCC 38163 / CBS 112.46 / NRRL 194 / M139) (Emericella nidulans): xyrA (Q5BGA7; physiological direction right-to-left; by similarity)
- Aspergillus niger: xyrA (Q9P8R5; physiological direction right-to-left; by similarity)
- Aspergillus niger (strain ATCC MYA-4892 / CBS 513.88 / FGSC A1513): xyrA (A2Q8B5; physiological direction right-to-left; by similarity)
- Aspergillus oryzae (strain ATCC 42149 / RIB 40) (Yellow koji mold): xyrA (Q2UKD0; physiological direction right-to-left; by similarity)
- Aspergillus terreus (strain NIH 2624 / FGSC A1156): xyrA (Q0CUL0; physiological direction right-to-left; by similarity)
- Kluyveromyces lactis (strain ATCC 8585 / CBS 2359 / DSM 70799 / NBRC 1267 / NRRL Y-1140 / WM37) (Yeast) (Candida sphaerica): XYL1 (P49378; physiological direction right-to-left; by similarity)
- Pachysolen tannophilus (Yeast): (P78736; physiological direction right-to-left; by similarity)
- Pyricularia oryzae (strain 70-15 / ATCC MYA-4617 / FGSC 8958) (Rice blast fungus) (Magnaporthe oryzae): XYR1 (G4N708)

Literature: PMID:19342796, PMID:9307017

Enzyme classification: EC 1.1.1.307, D-xylose reductase [NAD(P)H]; EC 1.1.1.430, D-xylose reductase (NADH)
Cross-references: KEGG R09477; MetaCyc RXN-11315
Rhea entry RHEA:27441.
